Schematic drawing of the major neuroprotective signaling pathways regulated by ghrelin and GHS
Potential Applications for Growth Hormone Secretagogues Treatment of Amyotrophic Lateral Sclerosis. Ramona Meanti, et al. Curr Neuropharmacol. 2023 Sep 25;21(12):NA. PMC10616926, F1

A schematic drawing of the major neuroprotective signaling pathways regulated by ghrelin and GHS. The canonical pathway of ghrelin and GHS activities involves their binding to the GHS-R1a receptor. GHS-R1a activation results in the hydroxylation of phosphatidylinositol 4,5-bisphosphate (PIP2) to generate the secondary messengers inositol 1,4,5-triphosphate (IP3) and diacylglycerol (DAG), which lead to mobilization of intracellular calcium (Ca2+) stores and to protein kinase C (PKC) activation. PKC mediates different cellular responses, including the stimulation of mitogen-activated protein kinases (MAPKs), and the protein inositol 3 kinase (PI3K)/Akt pathway. The alternative pathways of ghrelin and GHS activities include the binding and activation of CD36 or other unknown receptors, which stimulates the activation of MAPKs and Akt, inhibits the generation of reactive oxygen species (ROS) and reduce the activation of BAX, a pro-apoptotic molecule, suppressing apoptosis and improving cell survival. Ghrelin and GHS also attenuate neuroinflammation involving the NLRP3 inflammasome signaling pathway and pyroptosis. Created in Biorender.com.

Candidate Homo sapiens genes, from OCR of the figure and alias matching: CD36, BCL2, BAX
